PIK3C2B (Phosphatidylinositol 4-phosphate 3-kinase C2 domain-containing subunit beta, O00750), Homo sapiens

Lipid metabolism enzyme curated in SwissLipids (SLP:000000893). Curated reactions: 2.

- ATP + 1,2-diacyl-sn-glycero-3-phospho-1D-myo-inositol => ADP + H+ + 1,2-diacyl-sn-glycero-3-phospho-1D-myo-inositol-3-phosphate [RHEA:12710]
- 1,2-diacyl-sn-glycero-3-phospho-1D-myo-inositol-4-phosphate + ATP => ADP + H+ + 1,2-diacyl-sn-glycero-3-phospho-1D-myo-inositol-3,4-bisphosphate [RHEA:18374]